Organism: Homo sapiens
Source: TCDB, family

Members (3):
1. SLC28A1, SLC28A2, SLC28A3

Category: Concentrative Nucleoside Transporter (CNT)